PPID (Homo sapiens): relations recorded in Comparative Toxicogenomics Database
This database curates links between chemicals and genes. Its gene-to-gene pairs are inferred by rule, often only because both genes are linked to the same chemical, so the cited papers may not show a direct effect.

PPID has its state changed by CD36 [PMID 34006824, 35380827].
PPID is affected by Arsenic [PMID 25304211]; FR900359 [PMID 37730182]; Lactic Acid [PMID 30851411]; acrylamide [PMID 32763439]; albendazole [PMID 16861626]; aristolochic acid A [PMID 33212167]; benzo[a]pyrene diol epoxide I [PMID 19150397]; bisphenol A [PMID 31601247]; cadmium atom [PMID 23369406]; caffeine [PMID 35688186]; calcium dichloride [PMID 18614807]; cocaine [PMID 18000554]; cyclosporin A [PMID 25562108]; folic acid [PMID 21867686, 25629700]; formaldehyde [PMID 23649840]; ivermectin [PMID 16861626, 32959892]; methotrexate [PMID 21678067]; methylmercury chloride [PMID 28001369]; ozone [PMID 35430440]; paracetamol [PMID 21420995, 33387578]; perfluorooctane-1-sulfonic acid [PMID 34006824]; quercetin [PMID 21632981]; rotenone [PMID 18614807]; silicon dioxide [PMID 23806026, 25895662]; sunitinib [PMID 31533062].
PPID is affected by trichostatin A [PMID 15901671, 27188386]; valproic acid [PMID 15901671, 23179753, 25192806, 27188386, 28001369]; vorinostat [PMID 27188386].
PPID is in a complex with BAX.